Tns2 (MGI:MGI:2387586)
Organism: Mus musculus
Type: Gene Ontology causal activity model

Annotated activities:
- Tns2 acts causally upstream of or within multicellular organism growth [mutant phenotype: PMID 10823724]
- Tns2 acts causally upstream of or within response to muscle activity [mutant phenotype: PMID 10823724]
- Tns2 acts causally upstream of or within kidney development (results in development of metanephros) [mutant phenotype: PMID 10823724]
- Tns2 acts causally upstream of or within collagen metabolic process (occurs in metanephros) [mutant phenotype: PMID 10823724]
- Tns2 acts causally upstream of or within cellular homeostasis [mutant phenotype: PMID 10823724]
- Tns2 acts causally upstream of or within multicellular organismal-level homeostasis [mutant phenotype: PMID 10823724]
- Tns2 has protein kinase binding [sequence orthology: GO_REF:0000008]
- Tns2 has signaling receptor binding [sequence orthology: GO_REF:0000008]